Text mining of the figure suggests these Homo sapiens genes: PIK3CB, MTOR, EIF4EBP1, PIK3R6, AKT2, AKT1, PIK3R4, PIK3CA, PIK3CD, PIK3R5, PIK3R3, DLG4, PIK3CG, AKT3

Caption: Model of estrogen action on PSD-95 new protein synthesis. Estrogen stimulates rapid PSD-95 new protein synthesis via Akt and 4E-BP1 phosphorylation. This signal transduction pathway leading to PSD-95 protein translation can be inhibited by the ERα antagonist ICI 182,780, by the PI3K selective inhibitor LY294002, and by the mTOR kinase inhibitor rapamycin. FRAP, FKBP (FK506-binding protein) and rapamycin-associated protein.
Paper: Estrogen Stimulates Postsynaptic Density-95 Rapid Protein Synthesis via the Akt/Protein Kinase B Pathway. Keith T. Akama, et al. J Neurosci. 2003 Mar 15;23(6):2333-2339. PMC6742036, F5
Pathway figure: Estrogen action on PSD-95 new protein synthesis
